Organism: Homo sapiens
Type: enzyme
EC: 2.7.4.-, 2.7.7.83, 2.7.7.23
Location: Cytoplasm
General function: Involved in nucleotidyltransferase activity
Specific function: Converts UDP and GlcNAc-1-P into UDP-GlcNAc, and UDP and GalNAc-1-P into UDP-GalNAc. Isoform AGX1 has 2 to 3 times higher activity towards GalNAc-1-P, while isoform AGX2 has 8 times more activity towards GlcNAc-1-P.
Domains: UDPGP (PF01704)

Reactions:
Uridine triphosphate + N-Acetyl-glucosamine 1-phosphate = Pyrophosphate + Uridine diphosphate-N-acetylglucosamine (experimental data; R00416)

Associated metabolites:
N-Acetyl-glucosamine 1-phosphate; Uridine diphosphate-N-acetylglucosamine; Glucosamine-1P; Pyrophosphate; Uridine triphosphate; Phosphate; N-acetyl-alpha-D-galactosamine 1-phosphate; UDP-N-acetyl-alpha-D-galactosamine

Pathways:
Amino sugar and nucleotide sugar metabolism (map00520); Amino Sugar Metabolism (SMP00045); G(M2)-Gangliosidosis: Variant B, Tay-sachs disease (SMP00534); Salla Disease/Infantile Sialic Acid Storage Disease (SMP00240); Sialuria or French Type Sialuria (SMP00216); Tay-Sachs Disease (SMP00390); UDP-N-acetyl-alpha-D-glucosamine biosynthesis

Gene Ontology:
Biological process: dolichol-linked oligosaccharide biosynthetic process; post-translational protein modification; protein N-linked glycosylation via asparagine; UDP-N-acetylglucosamine biosynthetic process
Cellular component: cytosol; plasma membrane; nucleus
Function: catalytic activity; transferase activity; transferase activity, transferring phosphorus-containing groups; nucleotidyltransferase activity
Molecular function: UDP-N-acetylglucosamine diphosphorylase activity
Process: metabolic process

References:
PMID 14702039, PMID 15489334, PMID 16710414, PMID 19608861, PMID 8025165, PMID 9603950, PMID 9765219, PMID 11707391

Protein: UDP-N-acetylhexosamine pyrophosphorylase (gene UAP1, UniProt Q16222, HMDBP01079, locus 1q23.3); also called AGX, AGX-1, AGX-2, Antigen X, Sperm-associated antigen 2, UDP-N-acetylgalactosamine pyrophosphorylase, UDP-N-acetylglucosamine pyrophosphorylase